Lysine biosynthesis
Amino Acid Biosynthesis in the Halophilic Archaeon Haloarcula hispanica. Michel Hochuli, et al. J Bacteriol. 1999 May;181(10):3226-3237. PMC93780, F6

Lysine biosynthesis. (A) Synthesis via the α-aminoadipate pathway (, ); (B) synthesis via the diaminopimelate pathway. In the acetylase/succinylase variant, l-Δ1-piperidine-2,6-dicarboxylate is converted to dl-diaminopimelate via the symmetric intermediate ll-diaminopimelate (route 1) (, , ). In the dehydrogenase variant, l-Δ1-piperidine-2,6-dicarboxylate is directly converted to dl-diaminopimelate by diaminopimelate dehydrogenase (route 2) (, , ).
